Glycine, serine, alanine, and threonine metabolism in Pseudomonas aeruginosa PAO1
Subsystem of Published model iMO1056, a genome-scale metabolic model of Pseudomonas aeruginosa PAO1. It holds 1 reaction and 1 gene.
The model file names no subsystems; reactions are grouped by the subsystem or pathway that their identifiers have in BiGG, VMH, KEGG or MetaCyc, so a group may be only a fragment of its pathway.

reaction | equation | compartment | EC | gene rule | PMID
GLYD: glycerate dehydrogenase | H+ + Hydroxypyruvate + NADH <=> (R)-Glycerate + NAD+ | cytosol | - | hprA [PA4626] | -